MNXR114068: OA-6129-C amidohydrolase

Reaction: (R)-pantothenate (MNXM1371612) + Deacetylepithienamycin F (MNXM148192) + H(+) (MNXM1) = OA-6129 C (MNXM148383) + H2O (WATER)
Mass and charge balanced.
Compounds:
- (R)-pantothenate (MNXM1371612; chebi:29032), C9H16NO5, charge -1, SMILES CC(C)(CO)[C@@H](O)C(=O)NCCC(=O)[O-]
- Deacetylepithienamycin F (MNXM148192; chebi:138872), C11H16N2O7S2, charge 0, SMILES C[C@H](OS(=O)(=O)O)[C@@H]1C(=O)N2C(C(=O)O)=C(SCCN)C[C@H]12
- H(+) (MNXM1; mnx:PROTON), H, charge 1, SMILES [H+]
- OA-6129 C (MNXM148383; chebi:176934), C20H31N3O11S2, charge 0, SMILES C[C@H](OS(=O)(=O)O)[C@@H]1C(=O)N2C(C(=O)O)=C(SCCNC(=O)CCNC(=O)[C@H](O)C(C)(C)CO)C[C@H]12
- H2O (WATER; mnx:WATER), H2O, charge 0, SMILES [H]O[H]
EC numbers: 3.5.1.-

The same reaction in each source database:
- KEGG R10752 (OA-6129-C amidohydrolase): OA-6129 C + H2O <=> Deacetylepithienamycin F + Pantothenate
- ModelSEED rxn40482 (OA-6129-C amidohydrolase): H2O + OA-6129 C = PAN + Deacetyl MM 17880
